Organism: Saccharomyces cerevisiae S288C
EC: 2.7.1.49; 2.7.4.7

Reactions catalysed:
pyrithiamine + Water + oxidized electron acceptor => 4-Amino-5-hydroxymethyl-2-methylpyrimidine +  2-(2-methylpyridin-3-yl)ethanol + reduced electron acceptor
oxythiamine + Water => 4-methyl-5-(β-hydroxyethyl)thiazole + Hydrogen Ion +  5-(hydroxymethyl)-2-methyl-4(1H)-pyrimidinone

Function:
Catalyzes the phosphorylation of hydroxymethylpyrimidine phosphate (HMP-P) to HMP-PP, and also probably that of HMP to HMP-P.

Enzyme or complex: Thiaminase 2 (hydroxymethylpyrimidine/phosphomethylpyrimidine kinase THI20, THI20, UniProt Q08224)